Organism: Pectobacterium atrosepticum (strain SCRI 1043 / ATCC BAA-672) (Erwinia carotovora subsp. atroseptica)

Sub-pathway: D-glyceraldehyde 3-phosphate and pyruvate from D-galactonate
Step 1 of 3: D-galactonate dehydratase, gene dgoD (ECA4416), UniProt Q6CYT9, EC 4.2.1.6
  D-galactonate = 2-dehydro-3-deoxy-D-galactonate + H2O [RHEA:18649]
  Cofactors: Mg(2+)
  Function: Catalyzes the dehydration of D-galactonate to 2-keto-3-deoxy-D-galactonate.
  Evidence for the pathway: by sequence model

Pathway: D-galactonate degradation (carbohydrate acid metabolism) in Pectobacterium atrosepticum (strain SCRI 1043 / ATCC BAA-672) (Erwinia carotovora subsp. atroseptica).
